# O1a-O2b:*-P1b:C1y-C1y; O1c-O2b:*-C1y:P1b-P1b
KEGG reaction class RC02364 (atom-type changes at the reaction centre, the different atoms and the matched atoms)

Substrate-product pairs:
- cis-Zeatin riboside monophosphate / cis-Prenyl-tRNA

Reactions:
- cis-Prenyl-tRNA <=> cis-Zeatin riboside monophosphate (R08078)

Pathways:
- Zeatin biosynthesis (rn00908)
- Biosynthesis of secondary metabolites (rn01110)
